MNXR131663: S-methyl-5'-thioadenosine phosphorylase

Reaction: 5-(methylsulfanyl)-alpha-D-ribose 1-phosphate + 8-azaadenine = 5'-Deoxy-5'-(methylthio)-8-azaadenosine + phosphate
Not balanced or not checked.
Compounds:
- 5-(methylsulfanyl)-alpha-D-ribose 1-phosphate (MNXM1363840; chebi:58533), C6H11O7PS, charge -2, SMILES CSC[C@H]1O[C@H](OP(=O)([O-])[O-])[C@H](O)[C@@H]1O
- 8-azaadenine (MNXM151591; chebi:77751), C4H4N6, charge 0, SMILES NC1=C2N=NNC2=NC=N1
- 5'-Deoxy-5'-(methylthio)-8-azaadenosine (MNXM166498; sabiorkM:28243)
- phosphate (MNXM9; chebi:43474), HO4P, charge -2, SMILES [H]OP(=O)([O-])[O-]
EC numbers: 2.4.2.28 (S-methyl-5'-thioadenosine phosphorylase)

The same reaction in each source database:
- SABIO-RK 12995: 5-Methylthio-D-ribose 1-phosphate + 8-Azaadenine = Phosphate + 5'-Deoxy-5'-(methylthio)-8-azaadenosine
